TNFRSF14: pathway-derived functional interactions
Reactome functional interaction network. Organism: Homo sapiens.

TNFRSF14 is functionally linked, without direction, to [same complex, shared input] BTLA, GRB2, LTA, PTPN11, PTPN6.